# hsa-miR-758-5p

Organism: Mus musculus
Source: miRTarBase
Content: experimentally tested microRNA to target interactions; genes are those of the organism named

Weak evidence from HITS-CLIP聽, PMID 24038734 (1):
Tpgs2
